MetaCyc pathway class: Sulfur Disproportionation

ModelSEED biochemistry holds 7 reactions in this class.

Broader classes: Sulfite Oxidation; Sulfur Compound Metabolism; Inorganic Nutrient Metabolism; Generation of Precursor Metabolite and Energy; Degradation/Utilization/Assimilation

Pathways whose reactions all fall in this class (5):
- dissimilatory sulfate reduction I (to hydrogen sufide)) (4 reactions)
- sulfite oxidation III (2 reactions)
- sulfur disproportionation I (anaerobic) (2 reactions)
- superpathway of thiosulfate metabolism (Desulfovibrio sulfodismutans) (5 reactions)
- thiosulfate disproportionation I (thiol-dependent) (1 reactions)